Reaction: NAD+ + (3S)-3-Hydroxyacyl-CoA <-> NADH + H+ + 3-Oxoacyl-CoA (SABIO-RK)